ModelSEED biochemistry: transport reactions without an EC number (part 6 of 32)

5116 reactions.

H2O [inside] + ATP [inside] + Isethionate [outside] => ADP [inside] + Phosphate [inside] + H+ [inside] + Isethionate [inside]
  isethionate transport via ABC system (periplasm), rxn08758; dG'0 -6.3 +/- 0.1 kcal/mol (eQuilibrator); BiGG ISETACabcpp; also called Isethionate transport via ABC system; isethionate transport via ABC system; obsolete duplicate of rxn05594
Isethionate [inside] <=> Isethionate [outside]
  isethionate transport via diffusion (extracellular to periplasm), rxn08759; MetaCyc TRANS-RXN-511; BiGG ISETACtex; also called isethionate transport via diffusion
H2O [inside] + ATP [inside] + kdo2-lipid iva [inside] => ADP [inside] + Phosphate [inside] + H+ [inside] + kdo2-lipid iva [outside]
  KDO(2)-lipid IV A transport via ABC system (periplasm), rxn08760; dG'0 -6.3 +/- 0.1 kcal/mol (eQuilibrator); BiGG K2L4Aabcpp; Rhea 35247, 35248, 35249, 35250; also called KDO(2)-lipid IV A transport via ABC system
kdo2-lipid iva [outside] <=> kdo2-lipid iva [inside]
  KDO(2)-lipid IV A transport via vector (periplasm to extracellular), rxn08761; BiGG K2L4Atex; also called KDO(2)-lipid IV A transport via vector
H+ [outside] + LACT [inside] <=> H+ [inside] + LACT [outside]
  TRANS-RXN-82.cp, rxn08779; MetaCyc TRANS-RXN-82; BiGG LCTSt3ipp; Rhea 28863, 28864, 28865, 28866; also called Lactose transport via proton aniport; lactose:proton antiport
LACT [inside] <=> LACT [outside]
  Lactose transport via diffusion (extracellular to periplasm), rxn08780; BiGG LCTStex; also called Lactose transport via diffusion
H+ [outside] + LACT [outside] <=> H+ [inside] + LACT [inside]
  TRANS-RXN-24.cp, rxn08781; MetaCyc TRANS-RXN-24; BiGG LCTSt, LCTStpp; Rhea 28867, 28868, 28869, 28870; also called Lactose transport via proton symport; lactose permease; lactose:proton symport
H+ [outside] + L-Leucine [outside] <=> H+ [inside] + L-Leucine [inside]
  L-leucine reversible transport via proton symport (periplasm), rxn08785; dG'0 0.0 +/- 1.3 kcal/mol (Group contribution); BiGG AGP1_7, BAP2_3, BAP3_3, GAP1_11, GNP1_4, LEUt2; also called Branched chain amino acid:H+ symporter (Leucine); L-leucine reversible transport via proton symport; L-leucine transport in/out via proton symport; L-leucine transport out via proton symport; obsolete duplicate of rxn05243, rxn13340, rxn34387, rxn34508
L-Leucine [inside] <=> L-Leucine [outside]
  L-leucine transport via diffusion (extracellular to periplasm), rxn08786; dG'0 0.0 +/- 1.3 kcal/mol (Group contribution); MetaCyc RXN66-447; BiGG LEUtex; also called EX_leu_L_e; L-leucine transport via diffusion; RXN66-447.ce
H2O [inside] + ATP [inside] + cold adapted KDO(2)-lipid (A) [inside] => ADP [inside] + Phosphate [inside] + H+ [inside] + cold adapted KDO(2)-lipid (A) [outside]
  lipid (cold) A transport via ABC system (periplasm), rxn08788; dG'0 -6.3 +/- 0.1 kcal/mol (eQuilibrator); BiGG LIPACabcpp; also called lipid (cold) A transport via ABC system
kdo2-lipid a [outside] <=> kdo2-lipid a [inside]
  lipid A transport via vector (periplasm to extracellular), rxn08791; BiGG LIPAtex; also called lipid A transport via vector
H+ [outside] + L-Lactate [outside] <=> H+ [inside] + L-Lactate [inside]
  TRANS-RXN-104.cp, rxn08794; dG'0 0.0 +/- 0.7 kcal/mol (Group contribution); MetaCyc TRANS-RXN-104; BiGG L-LACt2, L-LACt2r, L-LACt2rpp, L-LACt4, L-LACtm, L_LACt2r; Rhea 29415, 29416, 29417, 29418; also called L-lactate reversible transport via proton symport; L-lactate transport; L-lactatereversibletransportviaprotonsymport; obsolete duplicate of rxn05602, rxn13334
L-Lactate [inside] <=> L-Lactate [outside]
  L-lactate transport via diffusion (extracellular to periplasm), rxn08795; dG'0 0.0 +/- 0.7 kcal/mol (Group contribution); BiGG L-LACtex; Rhea 34987, 34988, 34989, 34990; also called EX_lac_L_e; L-lactate transport via diffusion; transport of lactate (passive)
L-Lysine [outside] + H+ [outside] <=> L-Lysine [inside] + H+ [inside]
  TRANS-RXN-58.cp, rxn08854; MetaCyc TRANS-RXN-58; BiGG GAP1_20, LYP1, LYSt2m, LYSt2pp, LYSt2r; Rhea 28911, 28912, 28913, 28914; also called General amino-acid permease GAP1; L-lysine reversible transport via proton symport; L-lysine transport in via proton symport; L-lysine:proton symport
L-Lysine [inside] + H+ [outside] <=> L-Lysine [outside] + H+ [inside]
  L-lysine transport out via proton antiport (cytoplasm to periplasm), rxn08855; MetaCyc TRANS-RXN-401; BiGG LYSt3, LYSt3pp, LYSt3r, LYSt6; Rhea 70795, 70796, 70797, 70798; also called L-lysine transport in via proton antiport; L-lysine transport out via proton antiport; L-lysine transport out via proton antiport reversible; L-lysine:H+ antiport; obsolete duplicate of rxn05305, rxn13343
L-Lysine [inside] <=> L-Lysine [outside]
  L-lysine transport via diffusion (extracellular to periplasm), rxn08856; MetaCyc TRANS-RXN0-569; BiGG LYSt5r, LYStex; also called EX_lys_L_e; L-lysine transport via diffusion; transport of l-lysine (secondary antiport)
H+ [outside] + L-Lyxose [outside] <=> H+ [inside] + L-Lyxose [inside]
  L-Lyxose transport via proton symport (periplasm), rxn08858; MetaCyc TRANS-RXN0-236; BiGG LLXt2, LYXt2pp; also called L-Lyxose transport in via proton symport; L-Lyxose transport via proton symport; L-Lyxose transporter; L-lyxopyranose:proton symport; obsolete duplicate of rxn05692
L-Lyxose [inside] <=> L-Lyxose [outside]
  L-Lyxose transport via diffusion (extracellular to periplasm), rxn08859; BiGG LYXtex; also called L-Lyxose transport via diffusion
2 H+ [outside] + D-Malate [outside] <=> 2 H+ [inside] + D-Malate [inside]
  Transport of (R)-malate, rxn08863; dG'0 0.0 +/- 0.9 kcal/mol (Group contribution); MetaCyc TRANS-RXN0-451; BiGG MALDt2_2pp; Rhea 28715, 28716, 28717, 28718; also called D-Malate transport via proton symport (2 H); malate:proton symport
D-Malate [inside] <=> D-Malate [outside]
  D-Malate transport via diffusion (extracellular to periplasm), rxn08864; dG'0 0.0 +/- 0.9 kcal/mol (Group contribution); BiGG MALDtex; also called D-Malate transport via diffusion
2 H+ [outside] + L-Malate [outside] <=> 2 H+ [inside] + L-Malate [inside]
  TRANS-RXN-121A.cp, rxn08865; dG'0 0.0 +/- 0.9 kcal/mol (Group contribution); MetaCyc TRANS-RXN-121A; BiGG MALt2_2, MALt2_2pp; Rhea 29339, 29340, 29341, 29342; also called Malate transport via proton symport (2 H)
3 H+ [outside] + L-Malate [outside] <=> 3 H+ [inside] + L-Malate [inside]
  Malate transport via proton symport (3 H) (periplasm), rxn08866; dG'0 0.0 +/- 0.9 kcal/mol (Group contribution); BiGG MALt2_3, MALt2_3pp; also called Malate transport via proton symport (3 H)
L-Malate [inside] <=> L-Malate [outside]
  Malate transport via diffusion (extracellular to periplasm), rxn08868; dG'0 0.0 +/- 0.9 kcal/mol (Group contribution); MetaCyc TRANS-RXN-224, TRANS-RXN-225, TRANS-RXN-374; BiGG MALtex; also called EX_mal_L_e; Malate transport via diffusion; R_TCV2; R_TCX6
H2O [inside] + ATP [inside] + Maltohexaose [outside] => ADP [inside] + Phosphate [inside] + H+ [inside] + Maltohexaose [inside]
  maltohexaose transport via ABC system (periplasm), rxn08869; dG'0 -6.3 +/- 0.1 kcal/mol (eQuilibrator); BiGG MALTHXabc, MALTHXabcpp; also called maltohexaose transport via ABC system
Maltohexaose [inside] <=> Maltohexaose [outside]
  maltohexaose transport via diffusion (extracellular to periplasm) irreversible, rxn08870; BiGG MALTHXtexi; also called maltohexaose transport via diffusion irreversible
H2O [inside] + ATP [inside] + Maltopentaose [outside] => ADP [inside] + Phosphate [inside] + H+ [inside] + Maltopentaose [inside]
  maltopentaose transport via ABC system (periplasm), rxn08871; dG'0 -6.3 +/- 0.1 kcal/mol (eQuilibrator); BiGG MALTPTabc, MALTPTabcpp; also called maltopentaose transport via ABC system
Phosphoenolpyruvate [inside] + Maltose [outside] => Pyruvate [inside] + maltose-6-phosphate [inside]
  maltose transport via PEP:Pyr PTS (periplasm), rxn08872; dG'0 -9.0 +/- 0.7 kcal/mol (eQuilibrator); BiGG MALTpts, MALTptspp; also called maltose transport via PEP:Pyr PTS; obsolete duplicate of rxn05607
Maltopentaose [inside] <=> Maltopentaose [outside]
  maltopentaoseMaltotriose transport via diffusion (extracellular to periplasm) irreversible, rxn08873; BiGG MALTPTtexi; also called maltopentaoseMaltotriose transport via diffusion irreversible
Maltose [inside] <=> Maltose [outside]
  maltoseMaltotriose transport via diffusion (extracellular to periplasm) irreversible, rxn08874; MetaCyc RXN-14351, RXN0-1741, TRANS-RXN-239, TRANS-RXN0-575; BiGG MALTtexi; Rhea 29731, 29732, 29733, 29734, 33171, 33172; also called RXN0-1741.ce; TRANS-RXN4LZ-4.cd; maltoseMaltotriose transport via diffusion irreversible
Amylotriose [inside] <=> Amylotriose [outside]
  Maltotriose transport via diffusion (extracellular to periplasm) irreversible, rxn08876; BiGG MALTTRtexi; also called Maltotriose transport via diffusion irreversible
Maltotetraose [inside] <=> Maltotetraose [outside]
  maltotetraoseMaltotriose transport via diffusion (extracellular to periplasm) irreversible, rxn08878; BiGG MALTTTRtexi; also called maltotetraoseMaltotriose transport via diffusion irreversible
2 Phosphate [inside] + D-mannose-6-phosphate [outside] <=> 2 Phosphate [outside] + D-mannose-6-phosphate [inside]
  Mannose-6-phosphate transport via phosphate antiport (periplasm), rxn08879; BiGG MAN6Pt6_2; also called Mannose-6-phosphate transport via phosphate antiport
D-mannose-6-phosphate [inside] <=> D-mannose-6-phosphate [outside]
  Mannose 6-phosphate transport via diffusion (extracellular to periplasm), rxn08880; BiGG MAN6Pt6_2pp, MAN6Ptex; also called Mannose 6-phosphate transport via diffusion; Mannose-6-phosphate transport via phosphate antiport
Phosphoenolpyruvate [inside] + alpha-Mannosylglycerate [outside] => Pyruvate [inside] + 2(alpha-D-Mannosyl-6-phosphate)-D-glycerate [inside]
  RXN0-2522.cp, rxn08882; dG'0 -9.9 +/- 0.4 kcal/mol (eQuilibrator); MetaCyc RXN0-2522; BiGG MANGLYCptspp; also called 2-O-alpha-mannosyl-D-glycerate transport via PEP:Pyr PTS
alpha-Mannosylglycerate [inside] <=> alpha-Mannosylglycerate [outside]
  2-O-alpha-mannosyl-D-glycerate transport via diffusion (extracellular to periplasm), rxn08883; BiGG MANGLYCtex; also called 2-O-alpha-mannosyl-D-glycerate transport via diffusion
Phosphoenolpyruvate [inside] + D-Mannose [outside] => Pyruvate [inside] + D-mannose-6-phosphate [inside]
  D-mannose transport via PEP:Pyr PTS (periplasm), rxn08885; dG'0 -9.4 +/- 1.5 kcal/mol (dGPredictor); BiGG MANpts, MANptspp; also called D-mannose transport via PEP:Pyr PTS; mannose-specific PTS system component IIAB; mannose-specific PTS system component IIC; mannose-specific PTS system component IID; obsolete duplicate of rxn05610
D-Mannose [inside] <=> D-Mannose [outside]
  D-mannose transport via diffusion (extracellular to periplasm), rxn08886; BiGG HXT10_4, HXT11_5, HXT13_3, HXT15_3, HXT16_3, HXT17_3; also called D-mannose transport via diffusion; Low-affinity glucose transporter HXT1; mannose transport
H+ [outside] + Melibiose [outside] <=> H+ [inside] + Melibiose [inside]
  TRANS-RXN-94.cp, rxn08906; MetaCyc TRANS-RXN-94; BiGG MELIBt2, MELIBt2pp, U164; Rhea 28855, 28856, 28857, 28858; also called Transport of melibiose; melibiose transport in via symport; melibiose:proton symport; obsolete duplicate of rxn05612
H+ [outside] + Melibiose [inside] <=> H+ [inside] + Melibiose [outside]
  melibiose transport in via antiport (periplasm), rxn08907; BiGG MELIBt3ipp; also called melibiose transport in via antiport
Melibiose [inside] <=> Melibiose [outside]
  melibiose transport via diffusion (extracellular to periplasm), rxn08908; BiGG MELIBtex; also called melibiose transport via diffusion
D-Methionine [inside] <=> D-Methionine [outside]
  D-methionine transport via diffusion (extracellular to periplasm), rxn08911; BiGG METDtex; Rhea 34911, 34912, 34913, 34914; also called D-methionine transport via diffusion
H2O [inside] + ATP [inside] + L-Methionine Sulfoxide [outside] => ADP [inside] + Phosphate [inside] + H+ [inside] + L-Methionine Sulfoxide [inside]
  L-methionine S-oxide transport via ABC system (periplasm), rxn08914; dG'0 -6.3 +/- 0.1 kcal/mol (eQuilibrator); BiGG METSOX1abcpp; also called L-methionine S-oxide transport via ABC system
L-Methionine Sulfoxide [inside] <=> L-Methionine Sulfoxide [outside]
  L-methionine S-oxide diffusion (extracellular), rxn08915; BiGG METSOX1tex; also called L-methionine S-oxide diffusion
H2O [inside] + ATP [inside] + L-methionine-R-sulfoxide [outside] => ADP [inside] + Phosphate [inside] + H+ [inside] + L-methionine-R-sulfoxide [inside]
  L-methionine R-oxide transport via ABC system (periplasm), rxn08916; dG'0 -6.3 +/- 0.1 kcal/mol (eQuilibrator); BiGG METSOX2abcpp; also called L-methionine R-oxide transport via ABC system
L-methionine-R-sulfoxide [inside] <=> L-methionine-R-sulfoxide [outside]
  L-methionine R-oxide diffusion (extracellular), rxn08917; BiGG METSOX2tex; also called L-methionine R-oxide diffusion
L-Methionine [inside] <=> L-Methionine [outside]
  L-methionine transport via diffusion (extracellular to periplasm), rxn08920; BiGG METtex; also called EX_met_L_e; L-methionine transport via diffusion; methionine transport
2 H+ [inside] + Mg [outside] <=> 2 H+ [outside] + Mg [inside]
  magnesium (Mg+2) transport in/out via proton antiport (periplasm), rxn08921; BiGG MG2t3_2pp; also called magnesium (Mg+2) transport in/out via proton antiport
Phytate [inside] <=> Phytate [outside]
  myo-inositol phosphate transport via diffusion (extracellular to periplasm), rxn08925; BiGG MINOHPtexi, MINOHPtn; also called inositol hexakisphosphate transport (diffusion); myo-inositol phosphate transport via diffusion
H+ [outside] + S-Methyl-L-methionine [outside] <=> H+ [inside] + S-Methyl-L-methionine [inside]
  S-methylmethionine permease (periplasm), rxn08944; BiGG MMETt2, MMETt2pp, MMP1; also called S-methylmethionine permease; S-methylmethionine permease 1
S-Methyl-L-methionine [inside] <=> S-Methyl-L-methionine [outside]
  S-methyl-L-methionine transport via diffusion (extracellular to periplasm), rxn08945; MetaCyc TRANS-RXN0-486; BiGG MMETtex; also called S-methyl-L-methionine transport via diffusion; TRANS-RXN0-486.cp
Mn2+ [inside] + H+ [outside] <=> Mn2+ [outside] + H+ [inside]
  manganese (Mn+2) transport out via proton antiport (periplasm), rxn08946; MetaCyc TRANS-RXN-478; BiGG MN2t3pp; also called Mn2+:proton antiport; manganese (Mn+2) transport out via proton antiport
Mn2+ [outside] <=> Mn2+ [inside]
  RXN0-16.cp, rxn08947; MetaCyc RXN0-16, TRANS-RXN0-487; BiGG MN2tpp, MNtex; Rhea 28699, 28700, 28701, 28702; also called Manganese (Mn+2) transport via diffusion; Mn2+ export; manganese transport in via permease (no H+)
Phosphoenolpyruvate [inside] + D-Mannitol [outside] => Pyruvate [inside] + D-mannitol, 1-(dihydrogenphosphate) [inside]
  mannitol transport via PEP:Pyr PTS (periplasm), rxn08949; dG'0 -9.3 +/- 1.5 kcal/mol (dGPredictor); MetaCyc TRANS-RXN-156; BiGG MNLpts, MNLptspp; also called TRANS-RXN-156.cp; mannitol transport via PEP:Pyr PTS; mannitol-specific PTS system IIA component; mannitol-specific PTS system IIBC component; obsolete duplicate of rxn05617, rxn13934, rxn13944, rxn27343
D-Mannitol [inside] <=> D-Mannitol [outside]
  mannitol transport via diffusion (extracellular to periplasm), rxn08950; BiGG MNLtex; also called mannitol transport via diffusion
Mn2+ [inside] <=> Mn2+ [outside]
  Manganese (Mn+2) transport via diffusion (extracellular to periplasm), rxn08952; MetaCyc RXN0-16, TRANS-RXN0-487; BiGG MN2tpp, MNtex; Rhea 28699, 28700, 28701, 28702; also called Manganese (Mn+2) transport via diffusion; Mn2+ export; RXN0-16.cp; manganese transport in via permease (no H+); obsolete duplicate of rxn08947, rxn29671
Molybdate [inside] <=> Molybdate [outside]
  molybdate transport via diffusion (extracellular to periplasm), rxn08956; BiGG MOBDtex; Rhea 34907, 34908, 34909, 34910; also called TRANS-RXN4LZ-7588.ce; molybdate transport via diffusion
H2O [inside] + 2 Undecaprenyl-diphospho-N-acetylmuramoyl--N-acetylglucosamine-L-ala-D-glu-meso-2-6-diaminopimeloyl-D-ala-D-ala [inside] <=> 2 H+ [inside] + 2 Bactoprenyl diphosphate [inside] + two linked disacharide pentapeptide murein units (uncrosslinked, middle of chain) [outside]
  murein polymerizing transglycosylase, rxn08957
Undecaprenyl-diphospho-N-acetylmuramoyl--N-acetylglucosamine-L-ala-D-glu-meso-2-6-diaminopimeloyl-D-ala-D-ala [inside] + two linked disacharide pentapeptide murein units (uncrosslinked, middle of chain) [outside] => H2O [inside] + H+ [inside] + Bactoprenyl diphosphate [inside] + three linked disacharide pentapeptide murein units (uncrosslinked, middle of chain) [outside]
  murein polymerizing transglycosylase 2 (three linked units), rxn08958; BiGG MPTG2
H2O [inside] + ATP [inside] + methanesulfonate [outside] => ADP [inside] + Phosphate [inside] + H+ [inside] + methanesulfonate [inside]
  methanesulfonate transport via ABC system (periplasm), rxn08959; dG'0 -6.3 +/- 0.1 kcal/mol (eQuilibrator); BiGG MSO3abcpp; also called methanesulfonate transport via ABC system; obsolete duplicate of rxn05621
methanesulfonate [inside] <=> methanesulfonate [outside]
  methanesulfonate transport via diffusion (extracellular to periplasm), rxn08960; BiGG MSO3tex; also called methanesulfonate transport via diffusion
Nitrous oxide [inside] <=> Nitrous oxide [outside]
  nitrious oxide transport via diffusion (extracellular to periplasm), rxn08966; BiGG N2Otd, N2Otex, N2Otpp; also called Nitrous oxide transport via diffusion; nitrious oxide transport (diffusion); nitrious oxide transport via diffusion
Nitrous oxide [outside] <=> Nitrous oxide [inside]
  nitrious oxide transport (diffusion), rxn08967; BiGG N2Otd, N2Otex, N2Otpp; also called Nitrous oxide transport via diffusion; nitrious oxide transport via diffusion; obsolete duplicate of rxn08966, rxn30495
Niacin [inside] <=> Niacin [outside]
  Nicotinic acid transport via diffusion (extracellular to periplasm), rxn08969; BiGG NACUP, NACt, NACtex, NACtpp; also called Nicotinate transport; Nicotinic acid transport via diffusion; Nicotinic acid uptake; obsolete duplicate of rxn05310, rxn08970
Niacin [outside] <=> Niacin [inside]
  Nicotinic acid uptake (periplasm), rxn08970; BiGG NACUP, NACt, NACtex, NACtpp; also called Nicotinate transport; Nicotinic acid transport via diffusion; Nicotinic acid uptake; obsolete duplicate of rxn05310, rxn08969
3 H+ [outside] + 2 Na+ [inside] <=> 3 H+ [inside] + 2 Na+ [outside]
  TRANS-RXN-130.cp, rxn08982; MetaCyc TRANS-RXN-130; BiGG NAt3_1.5, NAt3_1p5pp; Rhea 29247, 29248, 29249, 29250; also called Na+:proton antiport; sodium proton antiporter (H:NA is 1.5)
2 H+ [outside] + Na+ [inside] <=> 2 H+ [inside] + Na+ [outside]
  Sodium/proton antiport, rxn08983; MetaCyc TRANS-RXN-129; BiGG NAt3_2, NAt3_2pp; Rhea 29251, 29252, 29253, 29254; also called TRANS-RXN-129.ce; electrogenic sodium:proton antiport; sodium proton antiporter (H:NA is 2)
H+ [outside] + Na+ [inside] <=> H+ [inside] + Na+ [outside]
  Sodium/proton antiport, rxn08984; MetaCyc TRANS-RXN-101; BiGG NAt3, NAt3_1, NAt3pp, NAt7, NHA1; Rhea 29419, 29420, 29421, 29422; also called Na+/H(+) antiporter; Na+/H+ antiporter; Proton sodium antiport; TRANS-RXNBWI-115525; obsolete duplicate of rxn05209, rxn34392, rxn34514
Na+ [inside] <=> Na+ [outside]
  sodium transport via diffusion (extracellular to periplasm), rxn08985; MetaCyc TRANS-RXN-189; BiGG NAtex; Rhea 34963, 34964, 34965, 34966; also called EX_na1_e; TRANS-RXN-189.ce; Voltage-sensitive Na+ channel; sodium transport via diffusion
NH3 [inside] <=> NH3 [outside]
  ammonia transport via diffusion (extracellular to periplasm), rxn08986; dG'0 0.0 +/- 0.0 kcal/mol (Group contribution); MetaCyc RXN-9615, TRANS-RXN-173, TRANS-RXN0-206, TRANS-RXN0-544; BiGG MEP1, MEP2, MEP3, NH3t, NH4t, NH4tex; Rhea 28747, 28748, 28749, 28750; also called Ammonia transport via diffusion; Ammonium transporter MEP1; EX_nh4_e; NH3 transport; obsolete duplicate of rxn05466, rxn08987, rxn09736, rxn09835, rxn13364, rxn29187, rxn29241, rxn29242, rxn39085
NH3 [outside] <=> NH3 [inside]
  TRANS-RXN0-206.cp, rxn08987; dG'0 0.0 +/- 0.0 kcal/mol (Group contribution); MetaCyc RXN-9615, TRANS-RXN-173, TRANS-RXN0-206, TRANS-RXN0-544; BiGG MEP1, MEP2, MEP3, NH3t, NH4t, NH4tex; Rhea 28747, 28748, 28749, 28750; also called Ammonia transport via diffusion; Ammonium transporter MEP1; EX_nh4_e; NH3 transport; obsolete duplicate of rxn05466, rxn08986, rxn09736, rxn09835, rxn13364, rxn29187, rxn29241, rxn29242, rxn39085
H2O [inside] + ATP [inside] + Ni2+ [inside] => ADP [inside] + Phosphate [inside] + H+ [inside] + Ni2+ [outside]
  Nickle (Ni+2) ABC transporter (periplasm), rxn08989; dG'0 -6.3 +/- 0.1 kcal/mol (eQuilibrator); BiGG NI2abcpp; also called Nickle (Ni+2) ABC transporter
H+ [outside] + Ni2+ [inside] <=> H+ [inside] + Ni2+ [outside]
  nickle (Ni+2) transport out via proton antiport (periplasm), rxn08990; BiGG NI2t3pp, NIt3; also called nickel transp or t in/out via proton antip or ter; nickel transport in/out via proton antiporter; nickle (Ni+2) transport out via proton antiport
Ni2+ [inside] <=> Ni2+ [outside]
  nickel transport via diffusion (extracellular to periplasm), rxn08991; MetaCyc TRANS-RXN-141B, TRANS-RXN0-584; BiGG NI2tex, NI2tpp, NIt5; Rhea 29831, 29832, 29833, 29834; also called EX_ni2_e; Ni2+ export; TRANS-RXN-141B.cp; nickel (+2) transport in via permease (no H+)
Ni2+ [outside] <=> Ni2+ [inside]
  nickel (+2) transport in via permease (no H+), rxn08992; MetaCyc TRANS-RXN-141B, TRANS-RXN0-584; BiGG NI2tex, NI2tpp, NIt5; Rhea 29831, 29832, 29833, 29834; also called EX_ni2_e; Ni2+ export; TRANS-RXN-141B.cp; nickel transport in/out via permease (no H+); obsolete duplicate of rxn08991, rxn10581, rxn29057
Nicotinamide ribonucleotide [outside] <=> Nicotinamide ribonucleotide [inside]
  NMN permease (periplasm), rxn08995; BiGG NMNP, NMNPtpp, NMNtex; Rhea 28482, 28483, 28484, 28485; also called EX_nmn_e; NMN permease; NMN transport via diffusion; transport of nicotinamide nucleotide (passive)
Nicotinamide ribonucleotide [inside] <=> Nicotinamide ribonucleotide [outside]
  NMN transport via diffusion (extracellular to periplasm), rxn08997; BiGG NMNP, NMNPtpp, NMNtex; Rhea 28482, 28483, 28484, 28485; also called EX_nmn_e; NMN permease; NMN transport via diffusion; transport of nicotinamide nucleotide (passive); obsolete duplicate of rxn08995, rxn10181
H+ [outside] + Nitrite [outside] <=> H+ [inside] + Nitrite [inside]
  nitrite transport in via proton symport, reversible (periplasm), rxn08998; BiGG NO2t2, NO2t2ir, NO2t2r, NO2t2rpp; also called nitrite transport in via proton symport; nitrite transport in via proton symport, reversible; obsolete duplicate of rxn05625
Nitrite [inside] <=> Nitrite [outside]
  nitrite transport via diffusion (extracellular to periplasm), rxn08999; MetaCyc TRANS-RXN-137; BiGG NARK, NO2tex; Rhea 28983, 28984, 28985, 28986; also called EX_no2_e; TRANS-RXN-137.cp; TRANS-RXN4LZ-42.cd; TRANS-RXN4LZ-6867.ce
H+ [outside] + Nitrate [inside] + Menaquinol 8 [inside] => H2O [inside] + Nitrite [inside] + Menaquinone 8 [inside]
  Nitrate reductase (Menaquinol-8) (periplasm), rxn09003; BiGG NO3R2, NO3R2pp; also called Nitrate reductase (Menaquinol-8)
Nitrite [inside] + Nitrate [outside] <=> Nitrite [outside] + Nitrate [inside]
  TRANS-RXN0-239.cp, rxn09004; MetaCyc TRANS-RXN0-239; BiGG NO3t7, NO3t7pp; Rhea 28743, 28744, 28745, 28746; also called nitrate transport in via nitrite antiport; nitrate:nitrite antiport
Nitrate [inside] <=> Nitrate [outside]
  nitrate transport via diffusion (extracellular to periplasm), rxn09005; BiGG NO3tex; Rhea 34923, 34924, 34925, 34926; also called EX_no3_e; R_TCV3; TRANS-RXN4LZ-6860.ce; nitrate transport via diffusion
NO [inside] <=> NO [outside]
  nitric oxide transport via diffusion (extracellular to periplasm), rxn09008; BiGG NOt, NOtd, NOtex, NOtpp; also called EX_no_e; NO transport (diffusion); NOtransport-diffusion; nitric oxide transport via diffusion
NO [outside] <=> NO [inside]
  NO transport (diffusion), rxn09009; BiGG NOt, NOtd, NOtex, NOtpp; also called EX_no_e; NOtransport-diffusion; nitric oxide transport via diffusion; obsolete duplicate of rxn09008, rxn10828
H+ [inside] + Nitrite [inside] + 3 Ubiquinol-8 [outside] <=> 2 H2O [inside] + NH3 [inside] + 3 Ubiquinone-8 [outside]
  nitrite Reductase (Ubiquinole-8, periplasm), rxn09018; BiGG NTRED3; also called Nitrite reductase (Ubiquinol-8); nitrite Reductase (Ubiquinole-8)
H+ [inside] + Nitrite [inside] + 3 Menaquinol 8 [outside] => 2 H2O [inside] + NH3 [inside] + 3 Menaquinone 8 [outside]
  nitrite Reductase (Menaquinole-8, periplasm), rxn09019; BiGG NTRED2; also called Nitrite reductase (Menaquinol-8); nitrite Reductase (Menaquinole-8)
(O16 antigen)x4 core oligosaccharide lipid A [outside] <=> (O16 antigen)x4 core oligosaccharide lipid A [inside]
  O16 antigen (x4) core oligosaccharide lipid A transport (periplasm to extracellular), rxn09020; BiGG O16A4COLIPAtex; also called O16 antigen (x4) core oligosaccharide lipid A transport
O16 antigen undecaprenyl diphosphate [inside] <=> O16 antigen undecaprenyl diphosphate [outside]
  O16 antigen (flippase, cytoplasm to periplasm), rxn09026; MetaCyc TRANS-RXN-146; BiGG O16AUNDtpp; also called O16 antigen (flippase)
O2- [inside] <=> O2- [outside]
  superoxide anion transport via diffusion (extracellular to periplasm), rxn09030; BiGG O2Stex; also called superoxide anion transport via diffusion
O2 [inside] <=> O2 [outside]
  oxygen transport via diffusion (extracellular to periplasm), rxn09031; dG'0 0.0 +/- 0.0 kcal/mol (Group contribution); MetaCyc TRANS-RXN0-474; BiGG O2t, O2t5i, O2ter, O2tex, O2tm, O2tpp; also called EX_o2_e; O2 transport; O2 transport (diffusion); O2 transport in via diffusion; obsolete duplicate of rxn05468, rxn09032, rxn09641, rxn09734, rxn31180, rxn31196, rxn32715, rxn32722, rxn34182, rxn34543
O2 [outside] <=> O2 [inside]
  TRANS-RXN0-474.cp, rxn09032; dG'0 0.0 +/- 0.0 kcal/mol (Group contribution); MetaCyc TRANS-RXN0-474; BiGG O2t, O2t5i, O2ter, O2tex, O2tm, O2tpp; also called EX_o2_e; O2 transport; O2 transport (diffusion); O2 transport in via diffusion; obsolete duplicate of rxn05468, rxn09031, rxn09641, rxn09734, rxn31180, rxn31196, rxn32715, rxn32722, rxn34182, rxn34543
ocdca [inside] <=> ocdca [outside]
  Octadecanoate transport via facilitated irreversible diffusion (extracellular to periplasm), rxn09034; BiGG OCDCAt, OCDCAtexi, U211; Rhea 39807, 39808, 39809, 39810; also called Octadecanoate (n-C18:0) transport in via uniport; Octadecanoate transport via facilitated irreversible diffusion; Transport of fatty acids; fatty acid transport (18:0)
octadecenoate [inside] <=> octadecenoate [outside]
  Octadecenoate (n-C18:1) transport via facilitated irreversible diffusion (extracellular to periplasm), rxn09035; BiGG OCDCEAt, OCDCEAtexi; also called Octadecenoate (n-C18:1) transport in via uniport; Octadecenoate (n-C18:1) transport via facilitated irreversible diffusion; fatty acid transport (18:1(11Z))
octanoate [inside] <=> octanoate [outside]
  Octanoate transport via diffusion (extracellular to periplasm), rxn09036; MetaCyc TRANS-RXN0-272; BiGG FA80tp, OCTAtex; Rhea 29759, 29760, 29761, 29762; also called Octanoate transport via diffusion; TRANS-RXN0-272.cp; fatty acid transport
Ornithine [inside] <=> Ornithine [outside]
  ornithine transport via diffusion (extracellular to periplasm), rxn09048; MetaCyc TRANS-RXN-230; BiGG ORNt, ORNtex; also called EX_orn_e; TRANS-RXN-229.cd; TRANS-RXN-230.cm; ornithine transport via diffusion
2 H+ [outside] + Orotate [outside] <=> 2 H+ [inside] + Orotate [inside]
  TRANS-RXN-121C.cp, rxn09049; MetaCyc TRANS-RXN-121C; BiGG OROTt2_2pp; Rhea 29347, 29348, 29349, 29350; also called Orotate transport via proton symport (2 H); orotate:proton symport
Orotate [inside] <=> Orotate [outside]
  Orotate transport via diffusion (extracellular to periplasm), rxn09050; BiGG OROTtex; also called EX_orot_e; Orotate transport via diffusion
H2O [inside] + ATP [inside] + 1,2-didodecanoyl-sn-glycerol 3-phosphate [inside] => ADP [inside] + Phosphate [inside] + H+ [inside] + 1,2-didodecanoyl-sn-glycerol 3-phosphate [outside]
  phosphatidate transport via ABC system (n-C12:0, periplasm), rxn09053; dG'0 -6.3 +/- 0.1 kcal/mol (eQuilibrator); BiGG PA120abcpp; also called phosphatidate transport via ABC system (n-C12:0)
H2O [inside] + ATP [inside] + 1,2-ditetradecanoyl-sn-glycerol 3-phosphate [inside] => ADP [inside] + Phosphate [inside] + H+ [inside] + 1,2-ditetradecanoyl-sn-glycerol 3-phosphate [outside]
  phosphatidate transport via ABC system (n-C14:0, periplasm), rxn09054; dG'0 -6.3 +/- 0.1 kcal/mol (eQuilibrator); BiGG PA140abcpp; also called phosphatidate transport via ABC system (n-C14:0)
H2O [inside] + ATP [inside] + 1,2-ditetradec-7-enoyl-sn-glycerol 3-phosphate [inside] => ADP [inside] + Phosphate [inside] + H+ [inside] + 1,2-ditetradec-7-enoyl-sn-glycerol 3-phosphate [outside]
  phosphatidate transport via ABC system (n-C14:1, periplasm), rxn09055; dG'0 -6.3 +/- 0.1 kcal/mol (eQuilibrator); BiGG PA141abcpp; also called phosphatidate transport via ABC system (n-C14:1)
H2O [inside] + ATP [inside] + 1,2-dihexadecanoyl-sn-glycerol 3-phosphate [inside] => ADP [inside] + Phosphate [inside] + H+ [inside] + 1,2-dihexadecanoyl-sn-glycerol 3-phosphate [outside]
  phosphatidate transport via ABC system (n-C16:0, periplasm), rxn09056; dG'0 -6.3 +/- 0.1 kcal/mol (eQuilibrator); BiGG PA160abcpp; also called phosphatidate transport via ABC system (n-C16:0)
H2O [inside] + ATP [inside] + 1,2-dihexadec-9-enoyl-sn-glycerol 3-phosphate [inside] => ADP [inside] + Phosphate [inside] + H+ [inside] + 1,2-dihexadec-9-enoyl-sn-glycerol 3-phosphate [outside]
  phosphatidate transport via ABC system (n-C16:1, periplasm), rxn09057; dG'0 -6.3 +/- 0.1 kcal/mol (eQuilibrator); BiGG PA161abcpp; also called phosphatidate transport via ABC system (n-C16:1)
H2O [inside] + ATP [inside] + 1,2-dioctadecanoyl-sn-glycerol 3-phosphate [inside] => ADP [inside] + Phosphate [inside] + H+ [inside] + 1,2-dioctadecanoyl-sn-glycerol 3-phosphate [outside]
  phosphatidate transport via ABC system (n-C18:0, periplasm), rxn09058; dG'0 -6.3 +/- 0.1 kcal/mol (eQuilibrator); BiGG PA180abcpp; also called phosphatidate transport via ABC system (n-C18:0)
H2O [inside] + ATP [inside] + 1,2-dioctadec-11-enoyl-sn-glycerol 3-phosphate [inside] => ADP [inside] + Phosphate [inside] + H+ [inside] + 1,2-dioctadec-11-enoyl-sn-glycerol 3-phosphate [outside]
  phosphatidate transport via ABC system (n-C18:1, periplasm), rxn09059; dG'0 -6.3 +/- 0.1 kcal/mol (eQuilibrator); BiGG PA181abcpp; also called phosphatidate transport via ABC system (n-C18:1)
H+ [outside] + alpha-Tolualdehyde [outside] <=> H+ [inside] + alpha-Tolualdehyde [inside]
  phenylacetaldehyde reversible transport via proton symport (periplasm), rxn09060; BiGG PACALDt2rpp; also called Phenylacetaldehyde transport in via proton symport; phenylacetaldehyde reversible transport via proton symport
alpha-Tolualdehyde [inside] <=> alpha-Tolualdehyde [outside]
  phenethylacetaldehyde transport via diffusion (extracellular to periplasm), rxn09061; MetaCyc TRANS-RXN0-284; BiGG PACALDt, PACALDtex, PACALDtm; also called Phenylacetaldehyde transport; phenethylacetaldehyde transport via diffusion
H2O [inside] + ATP [inside] + phosphatidylethanolamine didodecanoyl [inside] => ADP [inside] + Phosphate [inside] + H+ [inside] + phosphatidylethanolamine didodecanoyl [outside]
  phosphatidylethanolamine transport via ABC system (n-C12:0, periplasm), rxn09073; dG'0 -6.3 +/- 0.1 kcal/mol (eQuilibrator); BiGG PE120abcpp; also called phosphatidylethanolamine transport via ABC system (n-C12:0)
H2O [inside] + ATP [inside] + phosphatidylethanolamine ditetradecanoyl [inside] => ADP [inside] + Phosphate [inside] + H+ [inside] + phosphatidylethanolamine ditetradecanoyl [outside]
  phosphatidylethanolamine transport via ABC system (n-C14:0, periplasm), rxn09074; dG'0 -6.3 +/- 0.1 kcal/mol (eQuilibrator); BiGG PE140abcpp; also called phosphatidylethanolamine transport via ABC system (n-C14:0)
H2O [inside] + ATP [inside] + phosphatidylethanolamine ditetradec-7-enoyl [inside] => ADP [inside] + Phosphate [inside] + H+ [inside] + phosphatidylethanolamine ditetradec-7-enoyl [outside]
  phosphatidylethanolamine transport via ABC system (n-C14:1, periplasm), rxn09075; dG'0 -6.3 +/- 0.1 kcal/mol (eQuilibrator); BiGG PE141abcpp; also called phosphatidylethanolamine transport via ABC system (n-C14:1)
H2O [inside] + ATP [inside] + phosphatidylethanolamine dihexadecanoyl [inside] => ADP [inside] + Phosphate [inside] + H+ [inside] + phosphatidylethanolamine dihexadecanoyl [outside]
  phosphatidylethanolamine transport via ABC system (n-C16:0, periplasm), rxn09076; dG'0 -6.3 +/- 0.1 kcal/mol (eQuilibrator); BiGG PE160abcpp; also called phosphatidylethanolamine transport via ABC system (n-C16:0)
H2O [inside] + ATP [inside] + phosphatidylethanolamine dihexadec-9enoyl [inside] => ADP [inside] + Phosphate [inside] + H+ [inside] + phosphatidylethanolamine dihexadec-9enoyl [outside]
  phosphatidylethanolamine transport via ABC system (n-C16:1, periplasm), rxn09077; dG'0 -6.3 +/- 0.1 kcal/mol (eQuilibrator); BiGG PE161abcpp; also called phosphatidylethanolamine transport via ABC system (n-C16:1)